UBXN7 (Homo sapiens): relations recorded in Comparative Toxicogenomics Database
Pathway Commons computed the links between genes from records about chemicals. Many just mean that two genes share a chemical or a treatment in the cited papers.

UBXN7 has its expression controlled by FGF2 [PMID 37664457]; INS [PMID 28628672].
UBXN7 has its state changed by OGA.
UBXN7 is affected by 3-isobutyl-1-methyl-7H-xanthine [PMID 28628672]; CGP 52608 [PMID 28238834]; FR900359 [PMID 37730182]; N(alpha)-methyl-L-tryptophan [PMID 31054353]; bisphenol A [PMID 31601247]; bisphenol F [PMID 28628672]; butanal [PMID 26079696]; cadmium atom [PMID 35301059]; caffeine [PMID 35688186]; coumarin [PMID 35688186]; dexamethasone [PMID 28628672]; doxorubicin [PMID 29803840]; enzyme inhibitor [PMID 23301498]; indometacin [PMID 28628672]; ivermectin [PMID 32959892]; methyl methanesulfonate [PMID 23649840]; naphthoquinone [PMID 23811387]; pentanal [PMID 26079696]; quercetin [PMID 35688186]; sunitinib [PMID 31533062]; tert-butyl hydroperoxide [PMID 15336504]; urethane [PMID 28818685]; valproic acid [PMID 23179753].
UBXN7 is in a complex with RORA.